Caption: Conversion pathway of tyrosine and phenylalanine into p-cresyl sulfate. Full arrows: process through bacterial fermentation; dotted arrows: process through enzymatic reactions of the host; EC: enzyme commission number. l-tyrosine, derived from diet and endogenous proteins and peptides, can be converted to phenol and 4-hydroxyphenylpyruvate. Tyrosine phenol-lyase (EC 4.1.99.2.), previously named β–tyrosinase, is responsible for the reversible deamination of l-tyrosine, requiring pyridoxyl phosphate as a cofactor, into phenol ammonia and pyruvate [,,]. This reaction is also reversible by the same enzyme using l-serine and phenol as substrates []. In addition, the reversible reaction of l-tyrosine with 2-oxoglutarate in 4-hydroxyphenylpyruvate and L-glutamate is catalysed by tyrosine transaminase (EC 2.6.1.5.) or by aromatic-amino-acid transaminase (EC 2.6.1.57.) [,,]. To a small extent, 4-hydroxyphenylpyruvate and ammonia can also be formed by the enzyme phenylalanine dehydrogenase (EC 1.4.1.20.) from l-tyrosine []. 4-Hydroxyphenylpyruvate is the precursor of 4-hydroxyphenylacetate, catalysed by p-hydroxyphenylpyruvate oxidase (EC 1.2.3.13.) [,], and can subsequently lead to the formation of p-cresol by p-hydroxyphenylacetate decarboxylase (EC 4.1.1.83.) [,]. In the gut mucosa and in the liver, the majority of p-cresol will be conjugated into the uremic toxin p-cresyl sulfate by aryl sulfotransferases (EC 2.8.2.1.) [] and a small fraction will be metabolized to p-cresyl glucuronide by UDP-glucuronyltransferases (EC 2.4.1.17.) []. Another aromatic amino acid, phenylalanine, also plays a role in the production of p-cresyl sulfate through the hydroxylation reaction to tyrosine by phenylalanine 4-monooxygenase, also referred as phenylalanine hydroxylase (EC 1.14.16.1.) []. This metabolic process is carried out by bacteria as well by liver cells, transforming excess diet phenylalanine to tyrosine []. In addition, phenylalanine is converted into 3-phenylpyruvate by either phenylalanine dehydrogenase (EC 1.4.1.20.) [,], branched-chain-amino-acid transaminase (EC 2.6.1.42.) [] or by aromatic-amino-acid transaminase (EC 2.6.1.57.) []. Then 3-phenylpyruvate can be transformed in 3-phenylacetaldehyde by phenylpyruvate decarboxylase (EC 4.1.1.43.) [] or in 3-phenyllactate by l-lactate dehydrogenase (EC 1.1.1.27.) []. Finally, 3-phenylacetaldehyde can be converted to 3-phenylacetate by phenylacetaldehyde dehydrogenase (EC 1.2.1.39.) [,]. All of these reactions of the phenylalanine metabolic pathway are reversible, which can lead, in the end, to p-cresyl sulfate generation.
Paper: p-Cresyl Sulfate. Tessa Gryp, et al. Toxins (Basel). 2017 Feb;9(2):52. PMC5331431, Figure 1
Pathway figure: Conversion pathway of tyrosine and phenylalanine into p-cresyl sulfate
